EC 2.4.1.B52: mixed-linkage glucan endootransglucosylase (BRENDA)
Reaction: transfers a (1->3),(1->4) mixed-linkage glucan to a xyloglucan
Class: Transferases > Glycosyltransferases > Hexosyltransferases
Synonyms: HTG, mixed-linkage glucan:xyloglucan endotransglucosylase, MLG:glucan endotransglucosylase, MLG:xyloglucan endotransglucosylase, MXE

Protein:
- Equisetum arvense, Equisetum fluviatile, no activity in Hordeum vulgare, Brachypodium distachyon [Mohler 2013, Simmons 2017, Fan 2018]
- cv. Hawaii 4; Fragaria vesca [Witasari 2019]
- A0A0K2WA62 (bifunctional xyloglucan endotransglucosylase, EC 2.4.1.207, and mixed-linkage glucan:xyloglucan endotransglucosylase, ratio of the activities is 1:7, respectively); Equisetum fluviatile [Simmons 2015]

Substrates and products:
- MLG:xyloglucan endotransglucosylase, MXE, catalyses a reaction similar to XET activity, EC 2.4.1.207, which catalyses the endocleavage of xyloglucan as donor substrate and the creation of a glycosidic link between the newly formed potentially reducing terminus and the nonreducing terminus of another xyloglucan or xyloglucan oligosaccharide molecule as acceptor substrate, but uses mixed-linkage (1->3), (1->4)-beta-D-glucan, MLG,s as a donor substrate as opposed to xyloglucan, cleavage specificity, overview; Equisetum arvense, Equisetum fluviatile [Mohler 2013]
- attack of the site of hetero-trans-beta-glucanase (HTG) on one of its donor substrates, mixed-linkage (1->3),(1->4)-beta-D-glucan (MLG, from Equisetum arvense or Hordeum vulgare) is investigated with radioactive oligosaccharides of xyloglucan as the acceptor substrate. Analysis of the structure of the mixed-linkage glucan:xyloglucan endotransglucosylase (MXE) reaction product formed with [3H]XXXGol as the acceptor substrate and barley MLG as the donor substrate via digestion of the product with lichenase, method, overview. MXE forms a (Glc2)-XXXGol disaccharide product, which further analysis reveals as GGXXXGol, where GG is cellobiose. The bond between the GG and the XXXGol moiety is also likely to be a beta-(1->4)-bond because it can be cleaved by cellobiohydrolase. When the tetradecasaccharide [3H]XXXGXXXGol is used as an acceptor substrate, the single radioactive product is GG[3H]XXXGXXXGol. MXE has attached MLG to the non-reducing terminal heptasaccharide subunit alone. Identification of the bond initially cleaved by MXE activity; Equisetum fluviatile [Simmons 2017]
- enzyme FvXTH9 shows activity of mixed-linkage glucan:xyloglucan endotransglucosylase (MXE), cellulose:xyloglucan endotransglucosylase (CXE), and xyloglucan endotransglucosylase (XET, EC 2.4.1.207) activities; Fragaria vesca [Witasari 2019]
- enzyme predominantly catalyzes hetero-transglycosylation. Its preferred donor substrates (cellulose or mixed-linkage beta-glucan) differ qualitatively from its acceptor substrate xyloglucan. HTG generates stable cellulose-xyloglucan and mixed-linkage beta-glucan-xyloglucan covalent bonds. No donor substrate: cellohexaose; Equisetum fluviatile [Simmons 2015]
- the grass-specific endotransglucosylase BdXTH8 preferentially uses MLG as a substrate, but also xyloglucan. BdXTH8 does not yield hydrolysis products separable by thin-layer chromatography when acting on xyloglucan or MLG. Mixed-linkage glucan (MLG) consists of several adjacent (1,4)-linked Glc residues separated by a single (1,3)-glucosyl linkage that occurs every third or fourth residue; Brachypodium distachyon [Fan 2018]
- barley (1->3,1->4)-beta-D-glucan + XLLGol -> ? (MXE activity); Fragaria vesca [Witasari 2019]
- barley (1->3,1->4)-beta-D-glucan + XXFGol -> ? (MXE activity); Fragaria vesca [Witasari 2019]
- barley (1->3,1->4)-beta-D-glucan + XXGol -> ? (MXE activity); Fragaria vesca [Witasari 2019]
- barley (1->3,1->4)-beta-D-glucan + XXLGol -> ? (MXE activity); Fragaria vesca [Witasari 2019]
- barley (1->3,1->4)-beta-D-glucan + XXXGol -> ? (MXE activity); Fragaria vesca, Brachypodium distachyon [Witasari 2019, Fan 2018]
- hydroxyethylcellulose + XXXGol -> ? (CXE activity); Fragaria vesca [Witasari 2019]
- mixed-linkage (1->3, 1->4)-beta-D-glucan + XXXGol -> ?; Equisetum fluviatile [Simmons 2015]
- tamarind xyloglucan + XXXG -> ?; Equisetum fluviatile [Simmons 2015]

KM:
- 0.00052 mM for (X)3-D-glucitol (pH 5.5, 20°C); Equisetum fluviatile [Simmons 2015]
- 0.0014 mM for (X)3-D-Glc (pH 5.5, 20°C); Equisetum fluviatile [Simmons 2015]

kcat:
- 0.0044 s-1 for (X)3-D-glucitol (pH 5.5, 20°C); Equisetum fluviatile [Simmons 2015]

kcat/KM:
- 8.5 mM-1 s-1 for (X)3-D-glucitol (pH 5.5, 20°C); Equisetum fluviatile [Simmons 2015]

Function:
- BdXTH8 has a BdTHX1 transcription factor binding site in the 3' proximal region. BdXTH8 binding analysis with transcription factors, overview; Brachypodium distachyon [Fan 2018]
- evolution (BdXTH8 is a member of this grass-specific clade of GH16 genes in Brachypodium distachyon. Gene BdXTH8 encodes a grass-specific glycoside hydrolase family 16 endotransglucosylase/hydrolase. BdXTH8 is a poalean XTH that preferentially exhibits MXE (EC 2.4.1.B52), a hetero-transglycosylase activity); Brachypodium distachyon [Fan 2018]
- evolution (XTHs are classified together with the lichenases, which hydrolyse mixed-linkage (1->3,1->4)-beta-D-glucans (MLG), in glycoside hydrolase family 16); Fragaria vesca [Witasari 2019]
- evolution (mixed-linkage glucan:xyloglucan endotransglucosylase (MXE) is one of the three activities of the recently characterised hetero-trans-beta-glucanase (HTG), which among land plants is known only from Equisetum species. The enzyme MXE belongs to the GH16 family); Equisetum fluviatile [Simmons 2017]
- malfunction (Brachypodium distachyon shoots regenerated from transformed calli overexpressing BdTHX1 show an abnormal arrangement of vascular tissue and seedling-lethal phenotypes. These results indicate that the transcription factor BdTHX1 likely plays an important role in MLG biosynthesis and restructuring by regulating the expression of BdCSLF6 and BdXTH8); Brachypodium distachyon [Fan 2018]
- metabolism (a trihelix family transcription factor is associated with key genes in mixed-linkage glucan accumulation. Brachypodium distachyon trihelix family transcription factor (BdTHX1) is highly coexpressed with the Brachypodium distachyon CSLF6 gene (BdCSLF6), which suggests that BdTHX1 is involved in the regulation of mixed-linkage glucan (MLG) biosynthesis. The gene encoding a grass-specific glycoside hydrolase family 16 endotransglucosylase/hydrolase (BdXTH8) is bound by BdTHX1. BdTHX1 directly binds to an intronic region of BdCSLF6 and also to the 3' proximal region of BdXTH8. BdTHX1 likely plays an important role in MLG biosynthesis and restructuring by regulating the expression of BdCSLF6 and BdXTH8. BdTHX1 may regulate genes related to cell wall assembly or restructuring such as BdXTH8, and misregulation of BdTHX1 is detrimental to Brachypodium distachyon development); Brachypodium distachyon [Fan 2018]
- metabolism (enzymes FvXTH9 and FvXTH6 display xyloglucan endotransglucosylase (XET, EC 2.4.1.207) activity towards various acceptor substrates using xyloglucan as the donor substrate. FvXTH9 also shows activity of mixed-linkage glucan:xyloglucan endotransglucosylase (MXE) and cellulose:xyloglucan endotransglucosylase (CXE). XTHs (xyloglucan endotransglucosylases/hydrolases) can catalyse the endolytic cleavage of xyloglucan polymers and the rejoining of the newly generated reducing ends to other xyloglucan molecules, which is referred to as xyloglucan endotransglucosylase (XET) activity. In addition, XTHs can also show xyloglucan endohydrolase (XEH) activity, where water is used as an acceptor, and thus the xyloglucan molecule is hydrolysed); Fragaria vesca [Witasari 2019]
- physiological function (BdXTH8 exhibits predominantly MLG:xyloglucan endotransglucosylase activity, a hetero-transglycosylation reaction, and can thus produce MLG-xyloglucan covalent bonds. It also has a lower xyloglucan:xyloglucan endotransglucosylase activity. Mixed-linkage glucan (MLG) is a polysaccharide that is highly abundant in grass endosperm cell walls and present at lower amounts in other tissues. BdXTH8 does not exhibit appreciable cellulose:xyloglucan endotransglucosylase (CXE) activity, with either insoluble (paper) cellulose or water-soluble cellulose acetate as donor substrate. The enzyme's main role in vivo is likely to be the making and/or breaking of MLG-xyloglucan covalent bonds that stably link two hemicelluloses of the grass cell wall and thus contribute to grass cell wall assembly and/or loosening); Brachypodium distachyon [Fan 2018]
- physiological function (FvXTH9 and also FvXTH6 might promote strawberry fruit ripening by the modification of cell wall components. The level of anthocyanins such as pelargonidin-3-O-glucoside and pelargonidin-3-O-(6'-malonyl)-glucoside is significantly higher in the infiltrated fruits, similar to citric acid and ascorbic acid); Fragaria vesca [Witasari 2019]
- physiological function (among land-plant hemicelluloses, xyloglucan is ubiquitous, whereas mixed-linkage (1->3), (1->4)-beta-D-glucan, i.e. MLG, is confined to the Poales and Equisetales. The enzyme MLG:xyloglucan endotransglucosylase, MXE, grafts MLGto xyloglucan. MLG is absent in the most immature cells tested (callus culture) and highly prevalent in older tissues, whereas xyloglucan content is higher in young tissues); Equisetum arvense, Equisetum fluviatile [Mohler 2013]

Expression:
- BdTHX1 likely plays an important role in MLG biosynthesis and restructuring by regulating the expression of BdCSLF6 and BdXTH8; Brachypodium distachyon [Fan 2018]

Localisation:
- prediction of subcellular localization suggests a localization to the secretory pathway; Fragaria vesca [Witasari 2019]
- cell wall; Equisetum arvense, Equisetum fluviatile, Brachypodium distachyon [Mohler 2013, Fan 2018]

Source tissue:
- intercalary meristems and callus lack MLG; Equisetum fluviatile [Mohler 2013]
- no activity in Equisetum arvense strobili and total extracts of these organs, vegetative lateral shoot extracts of Equisetum arvense contain high MXE activity; Equisetum arvense [Mohler 2013]
- to confirm the transcriptome data, the expression pattern of FvXTH9 is examined by quantitative real-time PCR in fruit at different ripening stages as well as in leaf and flower tissues. FvXTH9 is highly expressed in fully developed green fruit, whereas its expression level dropped in later stages. A high expression level of FvXTH9 is also determined in flowers, whereas its mRNA abundance is very low in all other tissues investigated. The expression pattern of FvXTH6 during fruit development resembled that of FvXTH9. FvXTH9 shows the highest expression level in green receptacles; Fragaria vesca [Witasari 2019]
- transcriptional profiling, BdXTH8, along with the other three genes in the grass-specific clade, is expressed in tissues that accumulate high amounts of MLG. BdXTH8 is highly coexpressed with the transcription factor BdTHX2 in addition to BdTHX1. BdXTH8 and BdTHX2 both have higher expression in elongating internodes and elongating leaf tissue than that in endosperm, while BdTHX1 shows expression in elongating internodes and endosperm tissues; Brachypodium distachyon [Fan 2018]
- endosperm; Brachypodium distachyon [Fan 2018]
- flower (high expression level of FvXTH9); Fragaria vesca [Witasari 2019]
- fruit (FvXTH9 is highly expressed in fully developed green fruit, whereas its expression level dropped in later stages); Fragaria vesca [Witasari 2019]
- internode (elongating); Brachypodium distachyon [Fan 2018]
- leaf; Brachypodium distachyon [Fan 2018]
- leaf (highest in brown, over-wintered leaves compared to young and mature leaves); Equisetum fluviatile [Mohler 2013]
- seedling; Brachypodium distachyon [Fan 2018]
- shoot (MXE and XET, EC 2.4.1.207, actions are both detectable in living Equisetum fluviatile shoots, the MXE:XET ratio increasing with age); Equisetum fluviatile [Mohler 2013]
- stem; Equisetum fluviatile [Mohler 2013]

Post-translational modification:
- glycoprotein; Equisetum fluviatile [Simmons 2015]

Variants:
- Fragaria x ananassa cv. Elsanta fruits infiltrated with FvXTH9 and FvXTH6 ripen faster and show decreased firmness compared with the empty vector control pBI121; Fragaria vesca [Witasari 2019]
- in constructed BdTHX1 RNA1 knockdown lines of Brachypodium distachyon, the expression of BdTHX1 and BdXTH8 is downregulated, and the transcript abundance of BdCSLF6 is not significantly changed. In the four lines, the expression of BdTHX1, BdCSLF6, and BdXTH8 show the same pattern in the T0, T1, and T2 generation; Brachypodium distachyon [Fan 2018]

Subunits:
- x * 31000, SDS-PAGE; Equisetum fluviatile [Simmons 2015]
- x * 33200, about, sequence calculation; Fragaria vesca [Witasari 2019]
- x * 60000, recombinant secreted enzyme BdXTH8, SDS-PAGE; Brachypodium distachyon [Fan 2018]

Molecular weight:
- 31000 Da (x * 31000, SDS-PAGE); Equisetum fluviatile [Simmons 2015]

pH optimum:
- 5.3-5.4; Brachypodium distachyon [Fan 2018]
- 5.5 (CXE activity); Fragaria vesca [Witasari 2019]
- 6.5 (MXE activity); Fragaria vesca [Witasari 2019]

Temperature optimum:
- 25 °C (assay at); Equisetum fluviatile, Fragaria vesca, Brachypodium distachyon [Simmons 2017, Witasari 2019, Fan 2018]

pI:
- 4.1 (isoelectric focusing); Equisetum fluviatile [Simmons 2015]
- 5.46 (sequence calculation); Fragaria vesca [Witasari 2019]

Crystal structure:
- homology modeling of structure suggests that key amino acid substitutions Trp-Pro, Gly-Ser and Arg-Leu are responsible for the evolution of HTG’s specificity from the xyloglucan-acting homo-transglycanases; Equisetum fluviatile [Simmons 2015]

Cloning:
- BdTHX1, transcriptional profiling, recombinant expression of BdXTH8(amino acids 25-301), without the N-terminal signal peptide, in Pichia pastoris as a secreted protein using a Pichia pastoris signal sequence; Brachypodium distachyon [Fan 2018]
- expression in Pichia pastoris; Equisetum fluviatile [Simmons 2015]
- phylogenetic tree of xyloglucan endotransglucosylase/hydrolases (XTHs) from different species, overexpression of FvXTH9 in Fragaria x ananassa cv. Elsanta fruits, coexpression with FvXTH6, recombinant expression in Nicotiana tabacum cv. Samsum Agrobacterium tumefaciens GV3101/pSoup transfection system for localization studies, recombinant expression of His-tagged enzyme in Saccharomyces cerevisiae INVSc1 cells; Fragaria vesca [Witasari 2019]

Purification:
- recombinant His-tagged enzyme from Saccharomyces cerevisiae INVSc1 cells by nickel affinity chromatography; Fragaria vesca [Witasari 2019]

Names used:
- cf. EC 2.4.1.207, XET; Brachypodium distachyon [Fan 2018]
- see also EC 2.4.1.207; Fragaria vesca [Witasari 2019]
- BdTHX8; Brachypodium distachyon [Fan 2018]
- cellulose:xyloglucan endotransglucosylase; Fragaria vesca [Witasari 2019]
- CXE; Fragaria vesca [Witasari 2019]
- FvXTH9; Fragaria vesca [Witasari 2019]
- grass-specific glycoside hydrolase family 16 endotransglucosylase/hydrolase; Brachypodium distachyon [Fan 2018]
- HTG; Equisetum fluviatile [Simmons 2015]
- mixed-linkage glucan:xyloglucan endotransglucosylase; Equisetum arvense, Equisetum fluviatile, Fragaria vesca [Mohler 2013, Simmons 2017, Witasari 2019]
- MLG:glucan endotransglucosylase; Equisetum arvense [Mohler 2013]
- MLG:xyloglucan endotransglucosylase; Equisetum fluviatile, Brachypodium distachyon [Mohler 2013, Fan 2018]
- MXE; Equisetum arvense, Equisetum fluviatile, Fragaria vesca, Brachypodium distachyon [Mohler 2013, Simmons 2017, Witasari 2019, Fan 2018]
- XTH9; Fragaria vesca [Witasari 2019]

References:
[Mohler 2013] Mohler, K.E.; Simmons, T.J.; Fry, S.C. Mixed-linkage glucan:xyloglucan endotransglucosylase (MXE) re-models hemicelluloses in Equisetum shoots but not in barley shoots or Equisetum callus (2013), New Phytol., 197, 111-122.
[Simmons 2015] Simmons, T.; Mohler, K.; Holland, C.; Goubet, F.; Frankova¡, L.; Houston, D.; Hudson, A.; Meulewaeter, F.; Fry, S. Hetero-trans-beta-glucanase, an enzyme unique to Equisetum plants, functionalizes cellulose (2015), Plant J., 83, 753-769.
[Simmons 2017] Simmons, T.J.; Fry, S.C. Bonds broken and formed during the mixed-linkage glucan xyloglucan endotransglucosylase reaction catalysed by Equisetum hetero-trans-beta-glucanase (2017), Biochem. J., 474, 1055-1070 .
[Witasari 2019] Witasari, L.D.; Huang, F.C.; Hoffmann, T.; Rozhon, W.; Fry, S.C.; Schwab, W. Higher expression of the strawberry xyloglucan endotransglucosylase/hydrolase genes FvXTH9 and FvXTH6 accelerates fruit ripening (2019), Plant J., 100, 1237-1253 .
[Fan 2018] Fan, M.; Herburger, K.; Jensen, J.K.; Zemelis-Durfee, S.; Brandizzi, F.; Fry, S.C.; Wilkerson, C.G. A trihelix family transcription factor is associated with key genes in mixed-linkage glucan accumulation (2018), Plant Physiol., 178, 1207-1221 .